UBE2I (ubiquitin-conjugating enzyme E2I)
Signalling relations curated in SPIKE. Organism: Homo sapiens.

- Member of: SUMO ligases (family)
- Upstream: MIR30E inhibits (-) UBE2I. Luciferase activity assay [Wu 2009, PMID 19223510]
- Downstream: UBE2I activates (+) TRIM28 by sumoylation [Ivanov 2007, PMID 18082607]
- Downstream: UBE2I inhibits (-) SOX4 by physical interaction [Pan 2006, PMID 16631117]
- Downstream: UBE2I activates (+) RANGAP1 by sumoylation [Reverter 2005, PMID 15931224]
- Downstream: UBE2I activates (+) UIMC1 by sumoylation [Yan 2007, PMID 17698038]
- Downstream: UBE2I inhibits (-) PPARG by sumoylation [Yamashita 2004, PMID 15507114]
- Downstream: UBE2I inhibits (-) SOX3 by sumoylation [Savare 2005, PMID 15788563]
- Downstream: UBE2I inhibits (-) TDG by sumoylation [Smet-Nocca 2008, PMID 18512959] [Knipscheer 2008, PMID 18691969]
- Interacts with: SALL1 (IP) [PMID 16713569]; MAPK1IP1L (IP) [PMID 16189514, 16713569]; PIAS2 (IP) [PMID 16189514, 16713569]; TFAP2A (Y2H) [PMID 12072434, 17145710]; RAD18 (Y2H) [PMID 19549727]; LNX2 (Y2H) [PMID 19549727]; ETS1 (IP) [PMID 16713569]; COX5A (IP) [PMID 16713569]; KCTD1 (IP) [PMID 16713569]; SPECC1L (Y2H) [PMID 20936779]; PRPF6 (IP) [PMID 16713569]; TRIM41 (Y2H) [PMID 19549727]; FOXL2 [PMID 19744555, 20209145]; HIPK1 (Y2H) [PMID 20936779]; ATXN1 (IP) [PMID 16713569]; UBA2 (IP) [PMID 17353931]; SIAH1 (IP) [PMID 16713569]; RNF10 (Y2H) [PMID 19549727]; HGS (IP) [PMID 16189514, 16713569]; APEX1 (IP) [PMID 16713569]; SREBF2 (IP) [PMID 16713569]; NR5A2 [PMID 17036045]; RNF128 (Y2H) [PMID 19549727]; MARCHF5 (Y2H) [PMID 19549727]; ZMYM2 (Y2H) [PMID 20936779]
- Interacts with: RGPD2 (IP) [PMID 17353931]; SIAH2 (IP) [PMID 16713569]; ATF7IP (Y2H) [PMID 20936779]; WRN (Y2H) [PMID 10806190]; WT1 (IP) [PMID 16713569]; SETX (Y2H) [PMID 20936779]; CDKN2A (IP) [PMID 16915296]; HIPK3 (Y2H) [PMID 20936779]; HNRNPK (IP) [PMID 16189514, 16713569]; NUDCD3 (IP) [PMID 16189514, 16713569]; TRAF4 (IP) [PMID 16713569]; UCHL1 (Y2H) [PMID 17145710]; UBE2I (Y2H) [PMID 20936779]; UBE2I (Y2H) [PMID 20936779]; TRIM29 (IP) [PMID 16189514, 16713569]; RNF144B (Y2H) [PMID 19549727]; CHD3 (IP) [PMID 16713569]; BHLHE40 (Y2H) [PMID 11278694, 17145710]; RANGAP1 (IP) [PMID 16713569, 17036045, 17353931]; SATB1 (IP) [PMID 16189514, 16713569]; ZNF451 (IP) [PMID 16189514, 16713569]; DNMT3B (IP) [PMID 16713569]; SETDB1 (Y2H) [PMID 19549727]; RC3H2 (Y2H) [PMID 19549727]; ZNF646 (IP) [PMID 16189514, 16713569]
- Interacts with: TRIM63 (IP) [PMID 16713569]; FMR1 (IP) [PMID 16713569]; RIPK2 (IP) [PMID 16189514, 16713569]; MYB (IP) [PMID 16713569]; SRPX (Y2H) [PMID 19549727]; SP100 (Y2H) [PMID 20936779]; RNF4 (Y2H) [PMID 19549727]; CBLC (Y2H) [PMID 19549727]; UIMC1 (IP) [PMID 17698038, 19549727]; CBX4 (IP) [PMID 16713569]; NR3C1 (IP) [PMID 16713569]; BMI1 (Y2H) [PMID 19549727]; ZBTB45 (IP) [PMID 16713569]; EIF6 (Y2H) [PMID 17145710, 17353931]; DACH1 (IP) [PMID 16189514, 16713569]; TRIM27 (Y2H) [PMID 19549727]; EXOSC9 (Y2H) [PMID 19549727]; SLC2A1 (IP) [PMID 16713569]; MITF (IP) [PMID 16713569]; ACTN2 (IP) [PMID 16713569]; TOPORS (IP) [PMID 16713569]; UBA1 [PMID 17956732]; KCTD5 (IP) [PMID 16713569]; SOX10 (IP) [PMID 16494873]; BRD7 (Y2H) [PMID 19549727]
- Interacts with: RNF111 (Y2H) [PMID 20936779]; JUN (IP) [PMID 16713569]; GOLGB1 (Y2H) [PMID 20936779]; DTX3L (Y2H) [PMID 19549727]; HNRNPD (Y2H) [PMID 12674497, 17145710]; HNRNPC (IP) [PMID 16189514, 16713569]; PHF19 (Y2H) [PMID 19549727]; RAD51 (IP) [PMID 16713569]; TDP2 (IP) [PMID 16713569]; PARK7 (Y2H) [PMID 17145710]; SUMO3 (IP) [PMID 16713569, 17353931]; HSF2 (IP) [PMID 16713569]; IKZF1 (IP) [PMID 16189514, 16713569]; SLC2A4 (IP) [PMID 16713569]; SCNN1A (IP) [PMID 16713569]; EIF1B (Y2H) [PMID 17145710]; BLMH (IP) [PMID 16713569]; RAD54B (IP) [PMID 16189514, 16713569]; SUMO1 (IP) [PMID 16713569, 17353931, 17491593]; IKZF3 (IP) [PMID 16189514, 16713569]; PER3 [PMID 16494873]; PHC1 (IP) [PMID 16189514, 16713569]; CASP8AP2 (Y2H) [PMID 19549727]; FHIT (IP) [PMID 16713569]; SAE1 (IP) [PMID 17353931]
- Interacts with: STAT1 (IP) [PMID 16713569]; IKBKE (Y2H) [PMID 17145710, 17353931]; UNC119 (IP) [PMID 16169070, 16713569]; PRKRA (Y2H) [PMID 18624398]; TFAP2B (Y2H) [PMID 17145710]; ETV6 (IP) [PMID 16713569]; ZBED1 (IP) [PMID 16189514, 16713569]; PIAS3 (Y2H) [PMID 20936779]; SREBF1 (IP) [PMID 16713569]; HIPK2 (IP) [PMID 15896780, 16713569]; CHMP4B (IP) [PMID 16189514, 16713569]; GLUL (Y2H) [PMID 20936779]; UBXN2B [PMID 12674497]; SKIL (IP) [PMID 15231748, 16713569]; PDLIM7 (IP) [PMID 16189514, 16713569]; ARK2N (IP) [PMID 16189514, 16713569]; TP53 (IP) [PMID 15327968, 16713569]; TOP1 (IP) [PMID 16713569]; ENOPH1 (Y2H) [PMID 9223484]; NAA10 (Y2H) [PMID 19549727]; CREB1 (Y2H) [PMID 20936779]; RANBP2 (IP) [PMID 16713569, 17353931]; DNMT3A (IP) [PMID 16713569]; DZIP3 (Y2H) [PMID 19549727]; MGRN1 (Y2H) [PMID 19549727]
- Interacts with: TNFRSF1A (IP) [PMID 16713569]; ZNF106 (Y2H) [PMID 20936779]; PIAS1 (IP) [PMID 16713569]; ATF2 (IP) [PMID 9488727, 16713569]; TFAP2C (Y2H) [PMID 17145710]; SNIP1 (Y2H) [PMID 15231748]; PEX10 (Y2H) [PMID 19549727]; DAXX (IP) [PMID 11112409, 16713569]; SUMO2 (IP) [PMID 16713569, 17491593]; SMAD4 (IP) [PMID 15231748, 16189514, 16713569]; AR [PMID 10383460]; EP300 (IP) [PMID 16713569]; BARD1 (IP) [PMID 16713569]; PRPF40A (IP) [PMID 15231748, 16713569]; MKRN3 (Y2H) [PMID 19549727]; ELK1 (IP) [PMID 17036045]; FAS (IP) [PMID 16713569]; RWDD3 [PMID 17956732]